Ortholog: beta-apiosyl-beta-glucosidase
KEGG ortholog K20852
EC: 3.2.1.161

Functional classification:
KEGG Orthology (KO) > Not Included in Pathway or Brite > Unclassified: metabolism > Enzymes with EC numbers
Enzymes > 3. Hydrolases > 3.2  Glycosylases > 3.2.1  Glycosidases, i.e. enzymes that hydrolyse O- and S-glycosyl compounds > 3.2.1.161  beta-apiosyl-beta-glucosidase

Cross-references:
COG: COG2723
GO: 0033956
CAZy: GH1

References:
Ahn YO et al. Furcatin hydrolase from Viburnum furcatum Blume is a novel disaccharide-specific acuminosidase in glycosyl hydrolase family 1. J Biol Chem 279:23405-14 (2004) doi:10.1074/jbc.M311379200
